DYRK1A
Type: protein
Organism: Homo sapiens
Identifier: Q13627
Protein name: Dual specificity tyrosine-phosphorylation-regulated kinase 1A

Curated causal relations that act on it:
- DCAF7 (DDB1- and CUL4-associated factor 7) up-regulates the activity of DYRK1A by binding.
  Evidence (PMID 14593110; Chlorocebus aethiops, COS-7 cell): Two isoforms of DYRK, DYRK1A and DYRK1B, co-immunoprecipitate with HAN11 when coexpressed in COS cells indicating that the proteins interact in mammalian cells. HAN11 might target DYRKs to cytosolic locations for regulation of specific cellular functions.
- DYRK1A (Dual specificity tyrosine-phosphorylation-regulated kinase 1A) up-regulates DYRK1A by phosphorylation at Tyr321 (LGQRIYQyIQSRFYR), Tyr319 (CQLGQRIyQYIQSRF).
  Evidence (PMID 10910078; Homo sapiens): Mirk kinase is activated by autophosphorylation on tyrosine at the y271/y273 site
- DYRK1A (Dual specificity tyrosine-phosphorylation-regulated kinase 1A) up-regulates the activity of DYRK1A by phosphorylation at Ser529 (SNSGRARsDPTHQHR), Tyr321 (LGQRIYQyIQSRFYR).
  Evidence (PMID 17229891; Homo sapiens, U2-OS cell): In the present study, we show that DYRK1A autophosphorylates, via an intramolecular mechanism, on Ser-520, in the PEST domain of the protein.   Instead, we demonstrate that this phosphorylation allows the binding of 14-3-3beta, which in turn stimulates the catalytic activity of DYRK1A.
  Evidence (PMID 11672423; Homo sapiens, COS-7 cell): Direct identification of phosphorylated residues by tandem ms confirmed that tyr-321, but not tyr-319, was phosphorylated. When expressed in cos-7 cells, dyrk1a was found to be fully phosphorylated on tyr-321. A catalytically inactive mutant of dyrk1a contained no detectable phosphotyrosine, indicating that tyr-321 is autophosphorylated by dyrk1a.
- PPM1B (Protein phosphatase 1B) down-regulates the activity of DYRK1A by dephosphorylation at Ser258 (NTNFRGVsLNLTRKF).
  Evidence (PMID 33380426; Homo sapiens): In conclusion, our study demonstrates that DYRK1A autophosphorylates Ser258, the dephosphorylation target of PPM1B, and PPM1B negatively regulates DYRK1A activity. We found that PPM1B dephosphorylates DYRK1A at Ser258, contributing to the inhibition of DYRK1A activity.